Text mining of the figure suggests these Homo sapiens genes: TNF, NLRP3, ZDHHC7, ZDHHC5, ZDHHC3, NEK7, ZDHHC1, GSDMD, ZDHHC17, FASN, ABHD8, ZDHHC12

Caption: Effect of the palmitoylation of NLRP3 inflammasome. Activation of NLRP3 inflammasome is divided into priming and activation stages. (1) ZDHHC1 mediates sequential palmitoylation of NLRP3 at C958 and C130 during priming and activation, directing NLRP3 to target specific membranes(TGN, mitochondria, endosome)and ultimately to MTOC. (2) ZDHHC3/5/7-mediated NLRP3 Cys130 palmitoylation promotes resting NLRP3 localizing on TGN and activated NLRP3 on the dTGN. The NLRP3 Cys 130 palmitoylation modification is able to be removed by APT2 to reduce NLRP3 binding to the Golgi. Nigericin increases the level of palmitoylation of NLRP3 by altering the Golgi organization and function to localize APT2 in the Golgi. The polybasic region of NLRP3 interacts with PI4P to assist palmitoylation to achieve stable membrane binding of NLRP3. (3) Palmitoylation modification of the NLRP3 Cys901 site translocates NLRP3 to dTGN, which is dependent on FASN-mediated fatty acid synthesis. (4) NLRP3 palmitoylation at Cys 837/838 and C419 promotes NLRP3 binding to NEK7 and NLRP3 oligomerization. (5) ZDHHC12-mediated palmitoylation of NLRP3 promotes NLRP3 degradation through the chaperone-mediated autophagy pathway, and ABHD8 acts as a scaffold to recruit ZDHHC12 to NLRP3. ZDHHC, zinc finger DHHC domain-containing protein; APT2, Acyl-Protein Thioesterase 2; ABHD, α/β-hydrolase domain-containing; TLR, toll-like receptor; PAMPs, pathogen-associated molecular patterns;TNF, tumor necrosis factor; TGN, trans-Golgi network; dTGN, dispersed trans-Golgi network; NEK7, NIMA-related kinase 7; ASC, apoptosis-associated speck-like protein containing a CARD; PI4P, phosphatidylinositol-4-phosphate; MTOC, microtubule-organizing center; GSDMD, gasdermin-D; HSC70, heat shock cognate protein of 70 kDa; LAMP2A, lysosome-associated membrane protein 2A; CMA, chaperone-mediated autophagy
Paper: Protein palmitoylation: an emerging regulator of inflammatory signaling and diseases. Rong Chen, et al. Front Immunol. 2025;16(NA). PMC12433868, F3
Pathway figure: Effect of the palmitoylation of NLRP3 inflammasome
